NrfR regulon
Bacteroides ovatus ATCC 8483, RegPrecise 3

Biological process: Nitrate and nitrite respiration
Effector: Nitrite
Regulator family: CRP
Regulator locus tag: BACOVA_00819
Regulog: NrfR - Bacteroidaceae
Regulator type: Transcription factor
Regulation mode: activator
Size: 5 genes in 1 operons
Method: comparative genomics reconstruction; positions are relative to the first gene's start codon

Regulated operons:
Operon nrfH-nrfA-nrfI-nrfE-nrfP
  Site: GGTGTAATAGATATTACACC at -65 (score 6.4)
  nrfH (BACOVA_00831): Cytochrome c nitrite reductase, small subunit NrfH
  nrfA (BACOVA_00830): Cytochrome c552 precursor (EC 1.7.2.2)
  nrfI (BACOVA_00829): Cytochrome c biogenesis protein
  nrfE (BACOVA_00828): Cytochrome c biogenesis protein
  nrfP (BACOVA_00827): Predicted porin, associated with nitrate respiration
